ArgR regulon
Anaerocellum thermophilum DSM 6725, RegPrecise 3

Biological process: Arginine biosynthesis
Effector: Arginine
Regulator family: ArgR
Regulator locus tag: Athe_1334
Regulog: ArgR - Thermoanaerobacterales
Regulator type: Transcription factor
Regulation mode: repressor (activator)
Size: 7 genes in 3 operons
Method: comparative genomics reconstruction; positions are relative to the first gene's start codon

Regulated operons:
Operon carA-carB-argF
  Site: TTGTATTTTTATTCAT at -112 (score 5.2)
  carA (Athe_1540): Carbamoyl-phosphate synthase small chain (EC 6.3.5.5)
  carB (Athe_1541): Carbamoyl-phosphate synthase large chain (EC 6.3.5.5)
  argF (Athe_1542): Ornithine carbamoyltransferase (EC 2.1.3.3)
Operon argC-argB
  Site: TTGTATTTTTATACAC at -82 (score 5.2)
  argC (Athe_1079): N-acetyl-gamma-glutamyl-phosphate reductase (EC 1.2.1.38)
  argB (Athe_1078): Acetylglutamate kinase (EC 2.7.2.8)
Operon argG-argH
  Site: TTGCATAATTATTCAT at -70 (score 5.4)
  argG (Athe_1249): Argininosuccinate synthase (EC 6.3.4.5)
  argH (Athe_1248): Argininosuccinate lyase (EC 4.3.2.1)
